FZD1 (frizzled family receptor 1)
Signalling relations curated in SPIKE. Organism: Homo sapiens.

Member of: Frizzled (family)
Interacts with: WNT3A [PMID 11029007]; WNT2 [PMID 10557084]; WNT3 [PMID 10557084]; WNT5A [PMID 10557084]; DLG4 (Y2H) [PMID 12067714]; LRP6 [PMID 14739301]